Pathway figure: Illustration of the anti-fibrotic effects and their relationship between TAF and NS5ATP9 in BLM-induced pulmonary fibrosis
Paper: Tenofovir alafenamide fumarate attenuates bleomycin-induced pulmonary fibrosis by upregulating the NS5ATP9 and TGF-β1/Smad3 signaling pathway. Lingxia Li, et al. Respir Res. 2019;20:163. PMC6647111, F7

Caption: Illustration of the anti-fibrotic effects and their relationship between TAF and NS5ATP9 in BLM-induced pulmonary fibrosis. By originally up-regulating the expression level of NS5ATP9, TAF suppresses BLM-induced lung fibrosis via inhibition of differentiation of fibroblast into myofibroblast and ECM production, as well as down-regulating the expression level of collagen 3α1, fibronectin, and αSMA, in addition to TGF-β1/Smad3 signaling pathway
